Drug: Onfasprodil (USAN/INN)
KEGG drug D12787

Properties:
  Formula: C20H23FN2O3
  Exact mass: 358.1693
  Mol weight: 358.41

Efficacy:
  Antidepressant, NMDA 2B receptor antagonist

Targets:
  GRIN2B (NMDAR2B)

Pathways of the targets:
  Neuroactive ligand-receptor interaction (hsa04080)
  Glutamatergic synapse (hsa04724)
  Dopaminergic synapse (hsa04728)

Class:
  Neuropsychiatric agent
  DG01498  NMDA receptor antagonist

Classification:
  Drug groups > Neuropsychiatric agent > DG01498  NMDA receptor antagonist
  Target-based classification of drugs > Ion channels > Ligand-gated ion channels > Glutamate (ionotropic), NMDA > GRIN2B (NMDAR2B)

Comment:
  Treatment of depression

Cross-references:
  CAS: 1892581-29-1
  PubChem: 497621200
